Reaction: (15Z)-tetracosenoyl-CoA (MNXM1103643) [side 1] + H(+) (MNXM1) [side 2] + ADP (MNXM40333) [side 2] + phosphate (MNXM9) [side 2] = (15Z)-tetracosenoyl-CoA (MNXM1103643) [side 2] + ATP (MNXM3) [side 2] + H2O (WATER) [side 2]
Mass and charge balanced. Transport between compartments.
Compounds:
- (15Z)-tetracosenoyl-CoA (MNXM1103643; chebi:74128), C45H76N7O17P3S, charge -4, SMILES CCCCCCCC/C=C\CCCCCCCCCCCCCC(=O)SCCNC(=O)CCNC(=O)[C@H](O)C(C)(C)COP(=O)([O-])OP(=O)([O-])OC[C@H]1O[C@@H](N2C=NC3=C2N=CN=C3N)[C@H](O)[C@@H]1OP(=O)([O-])[O-]
- H(+) (MNXM1; mnx:PROTON), H, charge 1, SMILES [H+]
- ADP (MNXM40333; chebi:456216), C10H12N5O10P2, charge -3, SMILES NC1=NC=NC2=C1N=CN2[C@@H]1O[C@H](COP(=O)([O-])OP(=O)([O-])[O-])[C@@H](O)[C@H]1O
- phosphate (MNXM9; chebi:43474), HO4P, charge -2, SMILES [H]OP(=O)([O-])[O-]
- ATP (MNXM3; chebi:30616), C10H12N5O13P3, charge -4, SMILES NC1=NC=NC2=C1N=CN2[C@@H]1O[C@H](COP(=O)([O-])OP(=O)([O-])OP(=O)([O-])[O-])[C@@H](O)[C@H]1O
- H2O (WATER; mnx:WATER), H2O, charge 0, SMILES [H]O[H]

The same reaction in each source database:
- BiGG: ADP C10H12N5O10P2 [cytosol] + H+ [cytosol] + Phosphate [cytosol] + Nervonyl coenzyme A [peroxisome] = ATP C10H12N5O13P3 [cytosol] + H2O H2O [cytosol] + Nervonyl coenzyme A [cytosol]
- VMH: Water [cytosol] + ATP [cytosol] + nervonyl coenzyme A [cytosol] => h [cytosol] + ADP [cytosol] + hydrogenphosphate [cytosol] + nervonyl coenzyme A [peroxisome]

Names: Transport of nervonylcoa into peroxisomes

Source identifiers: BiGG NRVNCCOAtxc, VMH NRVNCCOAtxc
MetaNetX MNXR102021
